Reaction: 1 2 Diacylglycerol (yeast specific) + 2 decanoyl-CoA + 6 dodecanoyl-CoA + 10 tetradecanoyl-CoA + 5 octadecanoyl-CoA + 27 hexadecanoyl-CoA + 24 (9Z)-octadecenoyl-CoA + 17 (9Z)-hexadecenoyl-CoA + 9 Octadecynoyl CoA n C182CoA = 100 CoA + Triglyceride (yeast specific)
Not balanced or not checked.
Compounds:
- 1 2 Diacylglycerol (yeast specific) (MNXM1012; biggM:12dgr_SC)
- decanoyl-CoA (MNXM1092836; chebi:61430), C31H50N7O17P3S, charge -4, SMILES CCCCCCCCCC(=O)SCCNC(=O)CCNC(=O)[C@H](O)C(C)(C)COP(=O)([O-])OP(=O)([O-])OC[C@H]1O[C@@H](N2C=NC3=C2N=CN=C3N)[C@H](O)[C@@H]1OP(=O)([O-])[O-]
- dodecanoyl-CoA (MNXM1092909; chebi:57375), C33H54N7O17P3S, charge -4, SMILES CCCCCCCCCCCC(=O)SCCNC(=O)CCNC(=O)[C@H](O)C(C)(C)COP(=O)([O-])OP(=O)([O-])OC[C@H]1O[C@@H](N2C=NC3=C2N=CN=C3N)[C@H](O)[C@@H]1OP(=O)([O-])[O-]
- tetradecanoyl-CoA (MNXM1104283; chebi:57385), C35H58N7O17P3S, charge -4, SMILES CCCCCCCCCCCCCC(=O)SCCNC(=O)CCNC(=O)[C@H](O)C(C)(C)COP(=O)([O-])OP(=O)([O-])OC[C@H]1O[C@@H](N2C=NC3=C2N=CN=C3N)[C@H](O)[C@@H]1OP(=O)([O-])[O-]
- octadecanoyl-CoA (MNXM1104352; chebi:57394), C39H66N7O17P3S, charge -4, SMILES CCCCCCCCCCCCCCCCCC(=O)SCCNC(=O)CCNC(=O)[C@H](O)C(C)(C)COP(=O)([O-])OP(=O)([O-])OC[C@H]1O[C@@H](N2C=NC3=C2N=CN=C3N)[C@H](O)[C@@H]1OP(=O)([O-])[O-]
- hexadecanoyl-CoA (MNXM1106160; chebi:57379), C37H62N7O17P3S, charge -4, SMILES CCCCCCCCCCCCCCCC(=O)SCCNC(=O)CCNC(=O)[C@H](O)C(C)(C)COP(=O)([O-])OP(=O)([O-])OC[C@H]1O[C@@H](N2C=NC3=C2N=CN=C3N)[C@H](O)[C@@H]1OP(=O)([O-])[O-]
- (9Z)-octadecenoyl-CoA (MNXM1364155; chebi:57387), C39H64N7O17P3S, charge -4, SMILES CCCCCCCC/C=C\CCCCCCCC(=O)SCCNC(=O)CCNC(=O)[C@H](O)C(C)(C)COP(=O)([O-])OP(=O)([O-])OC[C@H]1O[C@@H](N2C=NC3=C2N=CN=C3N)[C@H](O)[C@@H]1OP(=O)([O-])[O-]
- (9Z)-hexadecenoyl-CoA (MNXM1364251; chebi:61540), C37H60N7O17P3S, charge -4, SMILES CCCCCC/C=C\CCCCCCCC(=O)SCCNC(=O)CCNC(=O)[C@H](O)C(C)(C)COP(=O)([O-])OP(=O)([O-])OC[C@H]1O[C@@H](N2C=NC3=C2N=CN=C3N)[C@H](O)[C@@H]1OP(=O)([O-])[O-]
- Octadecynoyl CoA n C182CoA (MNXM1768; biggM:ocdycacoa)
- CoA (MNXM727276; chebi:57287), C21H32N7O16P3S, charge -4, SMILES CC(C)(COP(=O)([O-])OP(=O)([O-])OC[C@H]1O[C@@H](N2C=NC3=C2N=CN=C3N)[C@H](O)[C@@H]1OP(=O)([O-])[O-])[C@@H](O)C(=O)NCCC(=O)NCCS
- Triglyceride (yeast specific) (MNXM93970; biggM:triglyc_SC)

The same reaction in each source database:
- BiGG: Coenzyme A + 0.01 Triglyceride  yeast specific C5160H9566O600 = 0.02 Decanoyl-CoA (n-C10:0CoA) + 0.06 Dodecanoyl-CoA (n-C12:0CoA) + 0.17 Hexadecenoyl-CoA (n-C16:1CoA) + 0.24 Octadecenoyl-CoA (n-C18:1CoA) + 0.27 Palmitoyl-CoA (n-C16:0CoA) + 0.05 Stearoyl-CoA (n-C18:0CoA) + 0.1 Tetradecanoyl-CoA (n-C14:0CoA) + 0.01 1 2 Diacylglycerol  yeast specific C3540H6644O500 + 0.09 Octadecynoyl CoA  n C182CoA  C39H62N7O17P3S

Names: Triglycerol synthesis

Source identifiers: BiGG TRIGS_SC
MetaNetX MNXR143417
